2-nonynoic acid methyl ester
Mus musculus, Comparative Toxicogenomics Database, MeSH C055802

Effects on cell and tissue processes:
- 2-nonynoic acid methyl ester results in increased positive regulation of lymphocyte proliferation, in Lymph Nodes (PMID 33301901)
